Palmitoylglycerone phosphate (cpd00879) in ModelSEED biochemistry

formula C19H35O7P, charge -2, mass 407.0; SMILES CCCCCCCCCCCCCCCC(=O)OCC(=O)COP(=O)([O-])[O-]; InChIKey MLWXSIMRTQAWHY-UHFFFAOYSA-L

Synonyms: 1-hexadecanoylglycerone 3-phosphate; 1-palmitoylglycerone 3-phosphate; 1-palmitoylglycerone 3-phosphate dianion; 2-oxo-3-(hexadecanoyloxy)propyl phosphate; 2-oxo-3-(palmitoyloxy)propyl phosphate; hexadecanoyl dihydroxyacetone phosphate; hexadecanoyl dihydroxyacetone phosphate(2-); palmitoyl dihydroxyacetone phosphate

KEGG C01192; MetaCyc PALMITOYLGLYCERONE-PHOSPHATE; ChEBI 58303

Formed in:
- NADP + 1-Palmitoylglycerol 3-phosphate <=> NADPH + H+ + Palmitoylglycerone phosphate (rxn02410, EC 1.1.1.101)
- Glycerone-phosphate + Palmitoyl-CoA <=> CoA + Palmitoylglycerone phosphate (rxn51234)
Consumed in:
- Hexadecanol + Palmitoylglycerone phosphate <=> H+ + Palmitate + 1-O-hexadecylglycerone 3-phosphate (rxn51223)
- Palmitoylglycerone phosphate + (9Z)-octadecen-1-ol <=> H+ + Palmitate + 1-O-(9Z)-octadecenylglycerone 3-phosphate (rxn51225)
- Palmitoylglycerone phosphate + 1-Dodecanol <=> H+ + Palmitate + 1-O-dodecylglycerone 3-phosphate (rxn51226)
- Palmitoylglycerone phosphate + 1-tetradecanol <=> H+ + Palmitate + 1-O-tetradecylglycerone 3-phosphate (rxn51227)
- Palmitoylglycerone phosphate + 1-pentadecanol <=> H+ + Palmitate + 1-O-pentadecylglycerone 3-phosphate (rxn51228)
- Palmitoylglycerone phosphate + heptadecan-1-ol <=> H+ + Palmitate + 1-O-heptadecylglycerone 3-phosphate (rxn51229)
- Palmitoylglycerone phosphate + 1-octadecanol <=> H+ + Palmitate + 1-O-octadecylglycerone 3-phosphate (rxn51230)
- Palmitoylglycerone phosphate + (9Z,12Z)-octadecadien-1-ol <=> H+ + Palmitate + 1-O-(9Z,12Z)-octadecadienylglycerone 3-phosphate (rxn51231)
- Palmitoylglycerone phosphate + (9Z,12Z,15Z)-octadecatrien-1-ol <=> H+ + Palmitate + 1-O-(9Z,12Z,15Z)-octadecatrienylglycerone 3-phosphate (rxn51232)
- Carboxylic acid + Palmitoylglycerone phosphate <=> H+ + Palmitate + Acylglycerone phosphate (rxn51237)
- Oleate + Palmitoylglycerone phosphate <=> Palmitate + Oleoylglycerone phosphate (rxn51241)
- Palmitoylglycerone phosphate + Linoleate <=> Palmitate + 1-(9Z,12Z)-octadecadienoylglycerone 3-phosphate (rxn51242)
- Arachidonate + Palmitoylglycerone phosphate <=> Palmitate + 1-(5Z,8Z,11Z,14Z-eicosatetraenoyl)-glycerone 3-phosphate (rxn51243)